RHEA:65816: [Co(II) methylated amine-specific corrinoid protein] reductase

Enzyme classification: EC 1.16.99.1, [Co(II) methylated amine-specific corrinoid protein] reductase
Equation: 2 Co(II)-[methylamine-specific corrinoid protein] + AH2 + ATP + H2O = 2 Co(I)-[methylamine-specific corrinoid protein] + A + ADP + phosphate + 3 H(+)
Left side:
- 2 x Co(II)-[methylamine-specific corrinoid protein]: GENERIC:16918; reactive part Co(2+) (CHEBI:48828)
- AH2 [hydrogen donor]: CHEBI:17499; formula H2R, charge 0; SMILES [H]*[H]
- ATP [ATP(4−)]: CHEBI:30616; formula C10H12N5O13P3, charge -4; SMILES Nc1ncnc2c1ncn2[C@@H]1O[C@H](COP(=O)([O-])OP(=O)([O-])OP(=O)([O-])[O-])[C@@H](O)[C@H]1O
- H2O [water]: CHEBI:15377; formula H2O, charge 0; SMILES O
Right side:
- 2 x Co(I)-[methylamine-specific corrinoid protein]: GENERIC:11121; reactive part Co(+) (CHEBI:85033)
- A [hydrogen acceptor]: CHEBI:13193; formula R, charge 0; SMILES *
- ADP [ADP(3−)]: CHEBI:456216; formula C10H12N5O10P2, charge -3; SMILES Nc1ncnc2c1ncn2[C@@H]1O[C@H](COP(=O)([O-])OP(=O)([O-])[O-])[C@@H](O)[C@H]1O
- phosphate [hydrogenphosphate]: CHEBI:43474; formula HO4P, charge -2; SMILES O=P([O-])([O-])O
- 3 x H(+) [hydron]: CHEBI:15378; formula H, charge 1; SMILES [H+]
Reaction SMILES (left to right): [Co+2].[Co+2].[H]*[H].NC1=NC=NC2=C1N=CN2[C@@H]1O[C@H](COP(=O)([O-])OP(=O)([O-])OP(=O)([O-])[O-])[C@@H](O)[C@H]1O.[H]O[H]>>[Co+].[Co+].*.NC1=NC=NC2=C1N=CN2[C@@H]1O[C@H](COP(=O)([O-])OP(=O)([O-])[O-])[C@@H](O)[C@H]1O.O=P([O-])([O-])O.[H+].[H+].[H+]
Status: approved, chemically balanced.
Cross-references: MetaCyc RXN-12915
Comment: As the precise nature of the cobalamin present in the corrinoid protein is not known, it has not been included in the reactive part of the macromolecule.

Enzymes curated in Swiss-Prot (1 proteins, 1 organisms):
- Methanosarcina barkeri: ramA, [Co(II) methylated amine-specific corrinoid protein] reductase (B8Y445; physiological direction left-to-right; experimental; PMID:19043046)

Literature: PMID:19043046, PMID:31359509
